A KEGG ortholog group

[Pathways]
- Cell cycle - yeast (map04111)

The ortholog described above: cell cycle arrest protein BUB2
KEGG ortholog K02179
Symbol: BUB2

[Genes in model organisms]
- Saccharomyces cerevisiae (budding yeast): BUB2
- Schizosaccharomyces pombe (fission yeast): cdc16

[References]
- Park SY et al. Bub2 regulation of cytokinesis and septation in budding yeast. BMC Cell Biol 10:43 (2009) doi:10.1186/1471-2121-10-43
- Fraschini R et al. Disappearance of the budding yeast Bub2-Bfa1 complex from the mother-bound spindle pole contributes to mitotic exit. J Cell Biol 172:335-46 (2006) doi:10.1083/jcb.200507162
